# NOZUE_DARK-PERIODS-NONGROWTH_DIFF

Organism: Arabidopsis thaliana
Source: PlantGSEA

Higher significantly expression in dark periods without growth (Table 2 PubmedID:17589502)

Genes (24):
FRO6, BT5, AT1G65490, CT-BMY, BT2, WCRKC1, MIOX2, AT3G19030, AT1G66100, AT1G54740, COL9, ERD5, RbcX1, XTH6, RVE2, AT1G78020, CP12-2, AT3G15630, DIN10, AT1G23390, AT5G61590, AT2G25510, AT5G11070, FRO7

Collection: Literature
